BEND4 (BEN domain containing 4)
Signalling relations curated in SPIKE. Organism: Homo sapiens.

Upstream: ATM regulates (effect not stated) BEND4 by phosphorylation [Matsuoka 2007, PMID 17525332]